Automatic matches of the figure's words to Homo sapiens gene names (unchecked): BST2, TAB1, TAB2, MYD88, TRAF2

Caption: Models for intrinsic signaling by BST2 and for BST2 as a virus sensor. (A) Intrinsic signaling. BST2 is internalized into endosomal compartments and/or remains within the ER, where it recruits a signaling complex including TAK1, TAB1, and TAB2, and potentially MyD88 and TRAF2, leading to activation of NF-κB by a canonical pathway. The activation of NF-κB is inhibited by substitutions in the BST2 ectodomain that impair dimerization (C3A) or tetramerization (L70D) and by substitutions in the cytoplasmic domain that impair binding to the TAK1/TAB signaling complex (Y6/8A). HIV Vpu inhibits the activation of NF-κB in a manner dependent upon its ability to bind β-TrCP. (B) Virus sensing. HIV assembly and/or gene expression stimulates the induction of NF-κB by an as-yet-unclear mechanism and at unclear intracellular sites. This stimulation allows BST2 to “sense” the virus, resulting in increased NF-κB activity, which presumably induces the production of inflammatory cytokines by the infected cell. Vpu inhibits this, again dependent upon its ability to bind β-TrCP but also to a lesser extent upon its ability to bind BST2.
Paper: Stimulation of NF-κB Activity by the HIV Restriction Factor BST2. Andrey Tokarev, et al. J Virol. 2013 Feb;87(4):2046-2057. PMC3571454, F10
Pathway figure: Models for intrinsic signaling by BST2 and for BST2 as a virus sensor
